MNXR168160: reaction in the MetaNetX namespace

Reaction: a 1-acyl-2-hexanoyl-sn-glycero-3-phospho-(1D-myo-inositol) + phosphate = a 1-acyl-2-hexanoyl-sn-glycero-3-phospho-(1D-myo-inositol-5-phosphate) + H2O
Not balanced or not checked.
Compounds:
- a 1-acyl-2-hexanoyl-sn-glycero-3-phospho-(1D-myo-inositol) (MNXM146792; chebi:78931), C16H27O13P*, charge -1, SMILES [*]C(=O)OC[C@H](COP(=O)([O-])O[C@@H]1[C@H](O)[C@H](O)[C@@H](O)[C@H](O)[C@H]1O)OC(=O)CCCCC
- phosphate (MNXM9; chebi:43474), HO4P, charge -2, SMILES [H]OP(=O)([O-])[O-]
- a 1-acyl-2-hexanoyl-sn-glycero-3-phospho-(1D-myo-inositol-5-phosphate) (MNXM146793; chebi:78930), C16H26O16P2*, charge -3, SMILES [*]C(=O)OC[C@H](COP(=O)([O-])O[C@H]1[C@H](O)[C@@H](OP(=O)([O-])[O-])[C@H](O)[C@@H](O)[C@H]1O)OC(=O)CCCCC
- H2O (WATER; mnx:WATER), H2O, charge 0, SMILES [H]O[H]

The same reaction in each source database:
- Rhea 42320: a 1-acyl-2-hexanoyl-sn-glycero-3-phospho-(1D-myo-inositol-5-phosphate) + H2O = a 1-acyl-2-hexanoyl-sn-glycero-3-phospho-(1D-myo-inositol) + phosphate
